(S)-3-hydroxydecanoyl-CoA
Type: small molecule
Organism: Homo sapiens
Identifier: CHEBI:28325

Targets:
1. (S)-3-hydroxydecanoyl-CoA (small molecule) up-regulates the quantity of 3-oxodecanoyl-CoA (small molecule) as its precursor. PMID 16176262